A human disease entry

## Genes
- (ATELS1) SLF2 (SMC5/6 complex localization factor 2)
- (ATELS2) SMC5 (structural maintenance of chromosomes 5)

## Networks
- Double-strand break repair (nt06506)

Name of this disease: Atelis syndrome
KEGG disease H02639
Category: Congenital malformation

Atelis syndrome (ATELS) is a neurodevelopmental disease characterized by microcephaly, short stature, cardiac abnormalities and anemia. Patient-derived cells exhibit a unique chromosomal instability phenotype consisting of segmented and dicentric chromosomes with mosaic variegated hyperploidy. It has been reported that pathogenic variants in SLF2 and SMC5 cause this disease. They are components of the RAD18-SLF1/2-SMC5/6 genome stability pathway.

## Classification
- Human diseases in ICD-11 classification > 20 Developmental anomalies > Multiple developmental anomalies or syndromes > LD2F  Syndromes with multiple structural anomalies, without predominant body system involvement
- Pathway-based classification of diseases > Replication, repair and transcription > nt06506  Double-strand break repair

## Cross-references
- ICD-11: LD2F.Y
- OMIM: 620184 620185

## References
- Grange LJ et al. Pathogenic variants in SLF2 and SMC5 cause segmented chromosomes and mosaic variegated hyperploidy. Nat Commun 13:6664 (2022) doi:10.1038/s41467-022-34349-8
